L-arginyl-[protein] + UDP-N-acetyl-alpha-D-glucosamine = N(omega)-(N-acetyl-beta-D-glucosaminyl)-L-arginyl-[protein] + UDP + H(+)
Rhea reaction RHEA:66632

Left side:
- L-arginyl-[protein]: GENERIC:10532; reactive part L-arginine residue (CHEBI:29965)
- UDP-N-acetyl-alpha-D-glucosamine [UDP-N-acetyl-α-D-glucosamine(2−)]: CHEBI:57705; formula C17H25N3O17P2, charge -2; SMILES CC(=O)N[C@H]1[C@@H](OP(=O)([O-])OP(=O)([O-])OC[C@H]2O[C@@H](n3ccc(=O)[nH]c3=O)[C@H](O)[C@@H]2O)O[C@H](CO)[C@@H](O)[C@@H]1O
Right side:
- N(omega)-(N-acetyl-beta-D-glucosaminyl)-L-arginyl-[protein]: GENERIC:17079; reactive part N(omega)-(N-acetyl-beta-D-glucosaminyl)-L-arginyl residue (CHEBI:167322)
- UDP [UDP(3−)]: CHEBI:58223; formula C9H11N2O12P2, charge -3; SMILES O=c1ccn([C@@H]2O[C@H](COP(=O)([O-])OP(=O)([O-])[O-])[C@@H](O)[C@H]2O)c(=O)[nH]1
- H(+) [hydron]: CHEBI:15378; formula H, charge 1; SMILES [H+]
Reaction SMILES (left to right): *N[C@@H](CCCNC(N)=[NH2+])C(*)=O.CC(=O)N[C@H]1[C@@H](OP(=O)([O-])OP(=O)([O-])OC[C@H]2O[C@@H](N3C=CC(=O)NC3=O)[C@H](O)[C@@H]2O)O[C@H](CO)[C@@H](O)[C@@H]1O>>*N[C@@H](CCCNC(=[NH2+])N[C@@H]1O[C@H](CO)[C@@H](O)[C@H](O)[C@H]1NC(C)=O)C(*)=O.O=C1C=CN([C@@H]2O[C@H](COP(=O)([O-])OP(=O)([O-])[O-])[C@@H](O)[C@H]2O)C(=O)N1.[H+]
Status: approved, chemically balanced.
Gene Ontology function: GO:0106362 protein-arginine N-acetylglucosaminyltransferase activity

Enzymes curated in Swiss-Prot (12 proteins, 7 organisms):
- Citrobacter rodentium: nleB, Protein-arginine N-acetylglucosaminyltransferase NleB (A0A482PDI9; physiological direction left-to-right; experimental; PMID:23955153, PMID:28860194, PMID:31974499)
- Escherichia coli O127:H6 (strain E2348/69 / EPEC): nleB1, Protein-arginine N-acetylglucosaminyltransferase NleB1 (B7UI21; physiological direction left-to-right; experimental; PMID:23955153, PMID:24025841, PMID:26883593, PMID:28860194, PMID:30125331, PMID:30979585, PMID:32432056); nleB2, Protein-arginine N-acetylglucosaminyltransferase NleB2 (B7UNX3; physiological direction left-to-right; experimental; PMID:23955153)
- Escherichia coli O157:H7: nleB2, Protein-arginine N-acetylglucosaminyltransferase NleB2 (Q8X837; physiological direction left-to-right; by similarity); nleB1, Protein-arginine N-acetylglucosaminyltransferase NleB1 (Q8XBX8; physiological direction left-to-right; experimental; PMID:30619781)
- Salmonella typhimurium (strain LT2 / SGSC1412 / ATCC 700720): sseK2, Protein-arginine N-acetylglucosaminyltransferase SseK2 (Q8ZNP4; physiological direction left-to-right; by similarity); sseK1, Protein-arginine N-acetylglucosaminyltransferase SseK1 (Q9L9J3; physiological direction left-to-right; experimental; PMID:23955153, PMID:28069818, PMID:32366039)
- Salmonella typhimurium (strain SL1344): sseK1, Protein-arginine N-acetylglucosaminyltransferase SseK1 (A0A0H3NK84; physiological direction left-to-right; experimental; PMID:30327479, PMID:30902834, PMID:32432056, PMID:32766249); sseK3, Protein-arginine N-acetylglucosaminyltransferase SseK3 (P0DUJ7; physiological direction left-to-right; experimental; PMID:28069818, PMID:29449376, PMID:30902834, PMID:32432056, PMID:32504010, PMID:32766249, PMID:32974215); sseK2, Protein-arginine N-acetylglucosaminyltransferase SseK2 (P0DUJ8; physiological direction left-to-right; experimental; PMID:30327479, PMID:32974215)
- Escherichia coli O145:H28 (strain RM12581): nleB2, Protein-arginine N-acetylglucosaminyltransferase NleB2 (A0A023YYV9; physiological direction left-to-right; by similarity)
- Salmonella enteritidis (strain 2009K0958): sseK1, Protein-arginine N-acetylglucosaminyltransferase SseK1 (A0A656IJ15; physiological direction left-to-right; by similarity)

Literature: PMID:24025841, PMID:23955153, PMID:30979585
